m_156_03182016 (BioModels MODEL2204300002): Transport reactions (part 3 of 3)
Organism: an unnamed organism
364 reactions and 141 genes.

212. Phosphatidylethanolamine transport via ABC system (n-C12:0, periplasm)
   ATP [cytosol] + H2O [cytosol] + Phosphatidylethanolamine (didodecanoyl, n-C12:0) [cytosol] -> ADP [cytosol] + H+ [cytosol] + Phosphate [cytosol] + Phosphatidylethanolamine (didodecanoyl, n-C12:0) [periplasm]
   Genes: PROKKA_00357 or PROKKA_00428

213. Phosphatidylethanolamine transport via ABC system (n-C14:0, periplasm)
   ATP [cytosol] + H2O [cytosol] + Phosphatidylethanolamine (ditetradecanoyl, n-C14:0) [cytosol] -> ADP [cytosol] + H+ [cytosol] + Phosphate [cytosol] + Phosphatidylethanolamine (ditetradecanoyl, n-C14:0) [periplasm]
   Genes: PROKKA_00357

214. Phosphatidylethanolamine transport via ABC system (n-C14:1, periplasm)
   ATP [cytosol] + H2O [cytosol] + Phosphatidylethanolamine (ditetradec-7-enoyl, n-C14:1) [cytosol] -> ADP [cytosol] + H+ [cytosol] + Phosphate [cytosol] + Phosphatidylethanolamine (ditetradec-7-enoyl, n-C14:1) [periplasm]
   Genes: PROKKA_00357

215. Phosphatidylethanolamine transport via ABC system (n-C16:0, periplasm)
   ATP [cytosol] + H2O [cytosol] + Phosphatidylethanolamine (dihexadecanoyl, n-C16:0) [cytosol] -> ADP [cytosol] + H+ [cytosol] + Phosphate [cytosol] + Phosphatidylethanolamine (dihexadecanoyl, n-C16:0) [periplasm]
   Genes: PROKKA_00357 or PROKKA_00428

216. Phosphatidylethanolamine transport via ABC system (n-C18:0, periplasm)
   ATP [cytosol] + H2O [cytosol] + Phosphatidylethanolamine (dioctadecanoyl, n-C18:0) [cytosol] -> ADP [cytosol] + H+ [cytosol] + Phosphate [cytosol] + Phosphatidylethanolamine (dioctadecanoyl, n-C18:0) [periplasm]
   Genes: PROKKA_00357 or PROKKA_00428

217. Phosphatidylethanolamine transport via ABC system (n-C18:1, periplasm)
   ATP [cytosol] + H2O [cytosol] + Phosphatidylethanolamine (dioctadec-11-enoyl, n-C18:1) [cytosol] -> ADP [cytosol] + H+ [cytosol] + Phosphate [cytosol] + Phosphatidylethanolamine (dioctadec-11-enoyl, n-C18:1) [periplasm]
   Genes: PROKKA_00357 or PROKKA_00428

218. Phosphatidylglycerol transport via ABC system (n-C12:0, periplasm)
   ATP [cytosol] + H2O [cytosol] + Phosphatidylglycerol (didodecanoyl, n-C12:0) [cytosol] -> ADP [cytosol] + H+ [cytosol] + Phosphate [cytosol] + Phosphatidylglycerol (didodecanoyl, n-C12:0) [periplasm]
   Genes: PROKKA_00357

219. Phosphatidylglycerol transport via ABC system (n-C14:0, periplasm)
   ATP [cytosol] + H2O [cytosol] + Phosphatidylglycerol (ditetradecanoyl, n-C14:0) [cytosol] -> ADP [cytosol] + H+ [cytosol] + Phosphate [cytosol] + Phosphatidylglycerol (ditetradecanoyl, n-C14:0) [periplasm]
   Genes: PROKKA_00357

220. Phosphatidylglycerol transport via ABC system (n-C14:1, periplasm)
   ATP [cytosol] + H2O [cytosol] + Phosphatidylglycerol (ditetradec-7-enoyl, n-C14:1) [cytosol] -> ADP [cytosol] + H+ [cytosol] + Phosphate [cytosol] + Phosphatidylglycerol (ditetradec-7-enoyl, n-C14:1) [periplasm]
   Genes: PROKKA_00357

221. Phosphatidylglycerol transport via ABC system (n-C16:0, periplasm)
   ATP [cytosol] + H2O [cytosol] + Phosphatidylglycerol (dihexadecanoyl, n-C16:0) [cytosol] -> ADP [cytosol] + H+ [cytosol] + Phosphate [cytosol] + Phosphatidylglycerol (dihexadecanoyl, n-C16:0) [periplasm]
   Genes: PROKKA_00357

222. Phosphatidylglycerol transport via ABC system (n-C16:1, periplasm)
   ATP [cytosol] + H2O [cytosol] + Phosphatidylglycerol (dihexadec-9-enoyl, n-C16:1) [cytosol] -> ADP [cytosol] + H+ [cytosol] + Phosphate [cytosol] + Phosphatidylglycerol (dihexadec-9-enoyl, n-C16:1) [periplasm]
   Genes: PROKKA_00357

223. Phosphatidylglycerol transport via ABC system (n-C18:0, periplasm)
   ATP [cytosol] + H2O [cytosol] + Phosphatidylglycerol (dioctadecanoyl, n-C18:0) [cytosol] -> ADP [cytosol] + H+ [cytosol] + Phosphate [cytosol] + Phosphatidylglycerol (dioctadecanoyl, n-C18:0) [periplasm]
   Genes: PROKKA_00357

224. Phosphatidylglycerol transport via ABC system (n-C18:1, periplasm)
   ATP [cytosol] + H2O [cytosol] + Phosphatidylglycerol (dioctadec-11-enoyl, n-C18:1) [cytosol] -> ADP [cytosol] + H+ [cytosol] + Phosphate [cytosol] + Phosphatidylglycerol (dioctadec-11-enoyl, n-C18:1) [periplasm]
   Genes: PROKKA_00357

225. Phosphatidylglycerophosphate transport via ABC system (n-C14:1, periplasm)
   ATP [cytosol] + H2O [cytosol] + Phosphatidylglycerophosphate (ditetradec-7-enoyl, n-C14:1) [cytosol] -> ADP [cytosol] + H+ [cytosol] + Phosphate [cytosol] + Phosphatidylglycerophosphate (ditetradec-7-enoyl, n-C14:1) [periplasm]
   Genes: PROKKA_00357

226. Phosphatidylglycerophosphate transport via ABC system (n-C16:0, periplasm)
   ATP [cytosol] + H2O [cytosol] + Phosphatidylglycerophosphate (dihexadecanoyl, n-C16:0) [cytosol] -> ADP [cytosol] + H+ [cytosol] + Phosphate [cytosol] + Phosphatidylglycerophosphate (dihexadecanoyl, n-C16:0) [periplasm]
   Genes: PROKKA_00357 or PROKKA_00428

227. Protoheme transport via ABC system (periplasm), EC 3.6.3.41
   ATP [cytosol] + H2O [cytosol] + Protoheme [cytosol] -> ADP [cytosol] + H+ [cytosol] + Phosphate [cytosol] + Protoheme [periplasm]
   Genes: PROKKA_01333 and PROKKA_01724

228. L phenylalanine reversible transport via proton symport
   H+ [extracellular space] + L-Phenylalanine [extracellular space] <-> H+ [cytosol] + L-Phenylalanine [cytosol]
   Genes: PROKKA_01733 or PROKKA_01734

229. L-phenylalanine reversible transport via proton symport (periplasm)
   H+ [periplasm] + L-Phenylalanine [periplasm] <-> H+ [cytosol] + L-Phenylalanine [cytosol]
   Genes: PROKKA_01733 or PROKKA_01734

230. Phosphate reversible transport via symport
   H+ [extracellular space] + Phosphate [extracellular space] <-> H+ [cytosol] + Phosphate [cytosol]
   Genes: PROKKA_00486

231. Phosphate reversible transport via symport (periplasm)
   H+ [periplasm] + Phosphate [periplasm] <-> H+ [cytosol] + Phosphate [cytosol]
   Genes: PROKKA_00486

232. Na+/Propionate symporter (periplasm)
   Sodium [periplasm] + Propionate (n-C3:0) [periplasm] -> Sodium [cytosol] + Propionate (n-C3:0) [cytosol]
   Genes: PROKKA_02068

233. L-proline transport via ABC system
   ATP [cytosol] + H2O [cytosol] + L-Proline [extracellular space] -> ADP [cytosol] + H+ [cytosol] + Phosphate [cytosol] + L-Proline [cytosol]
   Genes: PROKKA_01586 or (PROKKA_00412 and PROKKA_00413 and PROKKA_00414 and PROKKA_00415)

234. L proline reversible transport via proton symport
   H+ [extracellular space] + L-Proline [extracellular space] <-> H+ [cytosol] + L-Proline [cytosol]
   Genes: PROKKA_01734 or PROKKA_02068

235. L-proline reversible transport via proton symport (periplasm)
   H+ [periplasm] + L-Proline [periplasm] <-> H+ [cytosol] + L-Proline [cytosol]
   Genes: PROKKA_00061

236. L-proline transport via ABC system (periplasm)
   ATP [cytosol] + H2O [cytosol] + L-Proline [periplasm] -> ADP [cytosol] + H+ [cytosol] + Phosphate [cytosol] + L-Proline [cytosol]
   Genes: PROKKA_00879

237. L-Prolinylglycine (Pro-Gly) transport via ABC system (periplasm)
   ATP [cytosol] + H2O [cytosol] + L-Prolinylglycine [periplasm] -> ADP [cytosol] + H+ [cytosol] + Phosphate [cytosol] + L-Prolinylglycine [cytosol]
   Genes: PROKKA_00400 or PROKKA_01523

238. Na+/Proline-L symporter
   Sodium [extracellular space] + L-Proline [extracellular space] -> Sodium [cytosol] + L-Proline [cytosol]
   Genes: PROKKA_02068

239. Na+/Proline-L symporter (periplasm)
   Sodium [periplasm] + L-Proline [periplasm] -> Sodium [cytosol] + L-Proline [cytosol]
   Genes: PROKKA_02068

240. O Phospho L serine transport in via proton symport
   H+ [extracellular space] + O-Phospho-L-serine [extracellular space] <-> H+ [cytosol] + O-Phospho-L-serine [cytosol]

241. Putrescine transport via ABC system, EC 3.6.3.31
   ATP [cytosol] + H2O [cytosol] + Putrescine [extracellular space] -> ADP [cytosol] + H+ [cytosol] + Phosphate [cytosol] + Putrescine [cytosol]
   Genes: PROKKA_01817

242. Agmatine/putrescine antiporter (periplasm)
   Putrescine [cytosol] + Agmatine [periplasm] <-> Agmatine [cytosol] + Putrescine [periplasm]
   Genes: PROKKA_01734

243. Putrescine transport via ABC system (periplasm), EC 3.6.3.31
   ATP [cytosol] + H2O [cytosol] + Putrescine [periplasm] -> ADP [cytosol] + H+ [cytosol] + Phosphate [cytosol] + Putrescine [cytosol]
   Genes: PROKKA_01586 or PROKKA_01817

244. Putrescine transport in via proton symport
   H+ [periplasm] + Putrescine [periplasm] -> H+ [cytosol] + Putrescine [cytosol]
   Genes: PROKKA_01264

245. Raffinose transport in via proton symport
   H+ [extracellular space] + Raffinose [extracellular space] -> H+ [cytosol] + Raffinose [cytosol]

246. D-ribose transport via ABC system, EC 3.6.3.17
   ATP [cytosol] + H2O [cytosol] + D-Ribose [extracellular space] -> ADP [cytosol] + H+ [cytosol] + Phosphate [cytosol] + D-Ribose [cytosol]
   Genes: PROKKA_01003 or PROKKA_02003

247. D-ribose transport via ABC system (periplasm), EC 3.6.3.17
   ATP [cytosol] + H2O [cytosol] + D-Ribose [periplasm] -> ADP [cytosol] + H+ [cytosol] + Phosphate [cytosol] + D-Ribose [cytosol]
   Genes: PROKKA_01586

248. Salmochelin S4 transport via ABC system periplasm
   ATP [cytosol] + H2O [cytosol] + Salmochelin-S4 [cytosol] -> ADP [cytosol] + H+ [cytosol] + Phosphate [cytosol] + Salmochelin-S4 [periplasm]
   Genes: PROKKA_00356

249. Salmochelin S4 transport secretion periplasm
   H+ [periplasm] + Salmochelin-S4 [periplasm] -> H+ [cytosol] + Salmochelin-S4 [extracellular space]

250. Salmochelin S4 Fe III transport via ton system extracellular
   H+ [periplasm] + Salmochelin-S4-Fe-III [extracellular space] -> H+ [cytosol] + Salmochelin-S4-Fe-III [periplasm]

251. Salmochelin S4 Fe III transport via ABC system periplasm
   ATP [cytosol] + H2O [cytosol] + Salmochelin-S4-Fe-III [periplasm] -> ADP [cytosol] + H+ [cytosol] + Phosphate [cytosol] + Salmochelin-S4-Fe-III [cytosol]
   Genes: PROKKA_02185 or (PROKKA_00969 and PROKKA_02186) or (PROKKA_02185 and PROKKA_02186 and PROKKA_02187)

252. D sorbitol transport in via proton symport
   H+ [extracellular space] + D-Sorbitol [extracellular space] -> H+ [cytosol] + D-Sorbitol [cytosol]

253. L serine reversible transport via proton symport
   H+ [extracellular space] + L-Serine [extracellular space] <-> H+ [cytosol] + L-Serine [cytosol]
   Genes: PROKKA_00257

254. SKMt2
   H+ [extracellular space] + Shikimate [extracellular space] <-> H+ [cytosol] + Shikimate [cytosol]
   Genes: PROKKA_00136

255. Shikimate transport in via proton symport (periplasm)
   H+ [periplasm] + Shikimate [periplasm] -> H+ [cytosol] + Shikimate [cytosol]
   Genes: PROKKA_00136

256. Sulfite transport via ABC system (periplasm)
   ATP [cytosol] + H2O [cytosol] + Sulfite [periplasm] -> ADP [cytosol] + H+ [cytosol] + Phosphate [cytosol] + Sulfite [cytosol]
   Genes: PROKKA_01586

257. Spermidine transport via ABC system (periplasm), EC 3.6.3.31
   ATP [cytosol] + H2O [cytosol] + Spermidine [periplasm] -> ADP [cytosol] + H+ [cytosol] + Phosphate [cytosol] + Spermidine [cytosol]
   Genes: PROKKA_01586 or PROKKA_01817

258. Spermidine transport out via proton antiport
   Spermidine [cytosol] + H+ [extracellular space] -> H+ [cytosol] + Spermidine [extracellular space]
   Genes: PROKKA_01471

259. Spermidine transport via ABC system, EC 3.6.3.31
   ATP [cytosol] + H2O [cytosol] + Spermidine [extracellular space] -> ADP [cytosol] + H+ [cytosol] + Phosphate [cytosol] + Spermidine [cytosol]
   Genes: PROKKA_01817

260. Sulfur diffusion
   Sulfur [extracellular space] <-> Sulfur [cytosol]
   Genes: none (spontaneous)

261. Succinate transport via proton symport
   H+ [extracellular space] + Succinate [extracellular space] <-> H+ [cytosol] + Succinate [cytosol]
   Genes: PROKKA_01377 or PROKKA_01675

262. Sucrose transport via PEP:Pyr PTS
   Phosphoenolpyruvate [cytosol] + Sucrose [extracellular space] -> Pyruvate [cytosol] + Sucrose 6-phosphate [cytosol]
   Genes: PROKKA_01805 or PROKKA_01806 or PROKKA_01999

263. Sucrose ABC transporter (periplasm)
   ATP [cytosol] + H2O [cytosol] + Sucrose [periplasm] -> ADP [cytosol] + H+ [cytosol] + Phosphate [cytosol] + Sucrose [cytosol]
   Genes: PROKKA_02003

264. Sulfoacetate transport via ABC system
   ATP [cytosol] + H2O [cytosol] + Sulfoacetate [extracellular space] -> ADP [cytosol] + H+ [cytosol] + Phosphate [cytosol] + Sulfoacetate [cytosol]
   Genes: PROKKA_00438 and PROKKA_00439 and PROKKA_00440

265. Sulfate transport via ABC system, EC 3.6.3.25
   ATP [cytosol] + H2O [cytosol] + Sulfate [extracellular space] -> ADP [cytosol] + H+ [cytosol] + Phosphate [cytosol] + Sulfate [cytosol]
   Genes: PROKKA_01991 or PROKKA_01992 or PROKKA_02003 or (PROKKA_01991 and PROKKA_01992)

266. Taurine transport via ABC system, EC 3.6.3.36
   ATP [cytosol] + H2O [cytosol] + Taurine [extracellular space] -> ADP [cytosol] + H+ [cytosol] + Phosphate [cytosol] + Taurine [cytosol]
   Genes: PROKKA_00438 and PROKKA_00439 and PROKKA_00440

267. L-threonine transport via ABC system
   ATP [cytosol] + H2O [cytosol] + L-Threonine [extracellular space] -> ADP [cytosol] + H+ [cytosol] + Phosphate [cytosol] + L-Threonine [cytosol]
   Genes: PROKKA_01382

268. L-threonine efflux transport via proton antiport (periplasm)
   L-Threonine [cytosol] + H+ [periplasm] -> H+ [cytosol] + L-Threonine [periplasm]
   Genes: PROKKA_01837 or PROKKA_01838

269. L-threonine transport via ABC system (periplasm)
   ATP [cytosol] + H2O [cytosol] + L-Threonine [periplasm] -> ADP [cytosol] + H+ [cytosol] + Phosphate [cytosol] + L-Threonine [cytosol]
   Genes: PROKKA_01382

270. L threonine reversible transport via proton symport
   H+ [extracellular space] + L-Threonine [extracellular space] <-> H+ [cytosol] + L-Threonine [cytosol]
   Genes: PROKKA_01804

271. Trehalose  transport via ABC system
   ATP [cytosol] + H2O [cytosol] + Trehalose [extracellular space] -> ADP [cytosol] + H+ [cytosol] + Phosphate [cytosol] + Trehalose [cytosol]
   Genes: PROKKA_02003

272. Trehalose transport via PEP:Pyr PTS, EC 2.7.1.69
   Phosphoenolpyruvate [cytosol] + Trehalose [extracellular space] -> Pyruvate [cytosol] + Alpha,alpha'-Trehalose 6-phosphate [cytosol]
   Genes: PROKKA_01805 or PROKKA_01806

273. L tryptophan reversible transport via proton symport
   H+ [extracellular space] + L-Tryptophan [extracellular space] <-> H+ [cytosol] + L-Tryptophan [cytosol]
   Genes: PROKKA_01733

274. L-tryptophan reversible transport via proton symport (periplasm)
   H+ [periplasm] + L-Tryptophan [periplasm] <-> H+ [cytosol] + L-Tryptophan [cytosol]
   Genes: PROKKA_01733

275. Thiosulfate transport via ABC system, EC 3.6.3.25
   ATP [cytosol] + H2O [cytosol] + Thiosulfate [extracellular space] -> ADP [cytosol] + H+ [cytosol] + Phosphate [cytosol] + Thiosulfate [cytosol]
   Genes: PROKKA_01991 or PROKKA_01992 or PROKKA_02003 or (PROKKA_01991 and PROKKA_01992)

276. Thiosulfate transport via ABC system (periplasm), EC 3.6.3.25
   ATP [cytosol] + H2O [cytosol] + Thiosulfate [periplasm] -> ADP [cytosol] + H+ [cytosol] + Phosphate [cytosol] + Thiosulfate [cytosol]
   Genes: PROKKA_01586 or PROKKA_02003 or (PROKKA_01586 and PROKKA_01991) or (PROKKA_01991 and PROKKA_02003)

277. L tyrosine reversible transport via proton symport
   H+ [extracellular space] + L-Tyrosine [extracellular space] <-> H+ [cytosol] + L-Tyrosine [cytosol]
   Genes: PROKKA_01733 or PROKKA_01734

278. L-tyrosine reversible transport via proton symport (periplasm)
   H+ [periplasm] + L-Tyrosine [periplasm] <-> H+ [cytosol] + L-Tyrosine [cytosol]
   Genes: PROKKA_01733 or PROKKA_01734

279. Uracil transport in via proton symport
   H+ [extracellular space] + Uracil [extracellular space] -> H+ [cytosol] + Uracil [cytosol]
   Genes: PROKKA_00599

280. Uracil transport in via proton symport (periplasm)
   H+ [periplasm] + Uracil [periplasm] -> H+ [cytosol] + Uracil [cytosol]
   Genes: PROKKA_00599

281. Urea transport via ABC system (periplasm)
   ATP [cytosol] + H2O [cytosol] + Urea [periplasm] -> ADP [cytosol] + H+ [cytosol] + Phosphate [cytosol] + Urea [cytosol]
   Genes: PROKKA_01931

282. Urea transport via facilitate diffusion
   Urea [extracellular space] <-> Urea [cytosol]
   Genes: PROKKA_00639

283. Urea transport via facilitate diffusion (periplasm)
   Urea [periplasm] <-> Urea [cytosol]

284. L-valine transport via ABC system
   ATP [cytosol] + H2O [cytosol] + L-Valine [extracellular space] -> ADP [cytosol] + H+ [cytosol] + Phosphate [cytosol] + L-Valine [cytosol]
   Genes: PROKKA_01382

285. L valine reversible transport via proton symport
   H+ [extracellular space] + L-Valine [extracellular space] <-> H+ [cytosol] + L-Valine [cytosol]
   Genes: PROKKA_00858 or PROKKA_00859

286. L-valine reversible transport via proton symport (periplasm)
   H+ [periplasm] + L-Valine [periplasm] <-> H+ [cytosol] + L-Valine [cytosol]

287. L-valine transport via ABC system (periplasm)
   ATP [cytosol] + H2O [cytosol] + L-Valine [periplasm] -> ADP [cytosol] + H+ [cytosol] + Phosphate [cytosol] + L-Valine [cytosol]
   Genes: PROKKA_00879 or PROKKA_01382

288. Xanthosine transport in via proton symport
   H+ [extracellular space] + Xanthosine [extracellular space] <-> H+ [cytosol] + Xanthosine [cytosol]

289. Acetoin transport via ABC system
   ATP [cytosol] + H2O [cytosol] + R Acetoin [extracellular space] -> ADP [cytosol] + H+ [cytosol] + Phosphate [cytosol] + R Acetoin [cytosol]
   Genes: PROKKA_01510

290. Acetoin efflux  via ABC system
   ATP [cytosol] + H2O [cytosol] + R Acetoin [cytosol] -> ADP [cytosol] + H+ [cytosol] + Phosphate [cytosol] + R Acetoin [extracellular space]
   Genes: PROKKA_01510

291. Arsenate reversible transport via symport (periplasm)
   H+ [periplasm] + Arsenate [periplasm] <-> Arsenate [cytosol] + H+ [cytosol]
   Genes: PROKKA_00486

292. Arsenate transporter via sodium antiport (periplasm)
   Arsenate [cytosol] + Sodium [periplasm] -> Sodium [cytosol] + Arsenate [periplasm]

293. Chromate transport via ABC system (periplasm)
   ATP [cytosol] + H2O [cytosol] + Chromate [periplasm] -> ADP [cytosol] + H+ [cytosol] + Phosphate [cytosol] + Chromate [cytosol]
   Genes: PROKKA_01586

294. Chromate transport out via proton antiport (cytoplasm to periplasm)
   H+ [periplasm] + Chromate [cytosol] -> H+ [cytosol] + Chromate [periplasm]

295. L-cysteine export via ABC system (cytoplasm to periplasm), EC 3.6.3.21
   ATP [cytosol] + L-Cysteine [cytosol] + H2O [cytosol] -> ADP [cytosol] + H+ [cytosol] + Phosphate [cytosol] + L-Cysteine [periplasm]
   Genes: PROKKA_01028 or (PROKKA_00116 and PROKKA_01028) or (PROKKA_01028 and PROKKA_01176)

296. L-cysteine uptake via ABC system (periplasm), EC 3.6.3.21
   ATP [cytosol] + H2O [cytosol] + L-Cysteine [periplasm] -> ADP [cytosol] + L-Cysteine [cytosol] + H+ [cytosol] + Phosphate [cytosol]
   Genes: PROKKA_02060

297. Menaquinone cytochrome oxidoreductase (periplasmic) 3 proton translocated / 2e-
   H+ [cytosol] + Menaquinol 8 [cytosol] + 2 Ferricytochrome c [cytosol] -> Menaquinone 8 [cytosol] + 3 H+ [periplasm] + 2 Ferrocytochrome C [cytosol]
   Genes: PROKKA_01054

298. Nitrate reductase (Cytochrome c) periplasmic
   4 H+ [cytosol] + Nitrate [cytosol] + 2 Ferrocytochrome C [cytosol] -> H2O [cytosol] + Nitrite [cytosol] + 2 H+ [periplasm] + 2 Ferricytochrome c [cytosol]

299. Nitrite transport, extracellular
   Nitrite [cytosol] -> Nitrite [extracellular space]
   Genes: PROKKA_01981

300. Nitrate transport in via nitrite antiport
   Nitrite [cytosol] + Nitrate [extracellular space] -> Nitrate [cytosol] + Nitrite [extracellular space]
   Genes: PROKKA_01981

301. Nitrate reductase (Ubiquinol-8)
   2 H+ [cytosol] + Nitrate [cytosol] + Ubiquinol-8 [cytosol] -> H2O [cytosol] + Nitrite [cytosol] + Ubiquinone-8 [cytosol] + 2 H+ [extracellular space]
   Genes: PROKKA_01982 and PROKKA_01983 and PROKKA_01984 and PROKKA_01985

302. Nitrate reductase (Menaquinol-8)
   2 H+ [cytosol] + Menaquinol 8 [cytosol] + Nitrate [cytosol] -> H2O [cytosol] + Menaquinone 8 [cytosol] + Nitrite [cytosol] + 2 H+ [extracellular space]
   Genes: PROKKA_01982 and PROKKA_01983 and PROKKA_01984 and PROKKA_01985

303. D-arabinose transport via proton symport (periplasm)
   H+ [periplasm] + D Arabinose [periplasm] -> H+ [cytosol] + D Arabinose [cytosol]
   Genes: PROKKA_00270

304. D-arabinose transport via proton antiport (periplasm)
   H+ [periplasm] + D Arabinose [cytosol] -> H+ [cytosol] + D Arabinose [periplasm]
   Genes: PROKKA_01997

305. Glycerol transport via channel
   Glycerol [cytosol] <-> Glycerol [extracellular space]
   Genes: PROKKA_00639

306. Glycerol transport via uniport (facilitated diffusion)
   Glycerol [extracellular space] -> Glycerol [cytosol]
   Genes: PROKKA_00639

307. Glycerol transport via channel (periplasm)
   Glycerol [cytosol] <-> Glycerol [periplasm]
   Genes: none (spontaneous)

308. Glutathione export via ABC system (cytoplasm to periplasm)
   ATP [cytosol] + Reduced glutathione [cytosol] + H2O [cytosol] -> ADP [cytosol] + H+ [cytosol] + Phosphate [cytosol] + Reduced glutathione [periplasm]
   Genes: PROKKA_00357 or PROKKA_01028 or (PROKKA_00116 and PROKKA_01028) or (PROKKA_01028 and PROKKA_01176)

309. Reduced glutathione via ABC system (periplasm)
   ATP [cytosol] + H2O [cytosol] + Reduced glutathione [periplasm] -> ADP [cytosol] + Reduced glutathione [cytosol] + H+ [cytosol] + Phosphate [cytosol]
   Genes: PROKKA_00399

Boundary reactions, extracellular space, both ways: 3 Hydroxyphenylacetic acid; 3-Oxoadipate; L-alanine-D-glutamate-meso-2,6-diaminoheptanedioate-D-alanine; L Arabinitol; N-Acetyl-D-glucosamine; N-Acetyl-D-mannosamine; Adenine; L-Alanine; N-Acetyl-D-glucosamine(anhydrous)N-Acetylmuramic acid; L-Arginine; Beta-Alanine; Calcium; Cadmium; Cys-Gly; Choline; Chloride; Cu2+; Decanoate (n-C10:0); Dihydroxyacetone; D-Lactate; D-Serine; D-Fructose; Glycerophosphoglycerol; Beta D-Galactose; D-Glucosamine; D-Glucose; L-Glutamine; Glycine; Potassium; L-Lactate; L-Lysine; D-Mannose; Melibiose; Nitrous oxide; Nitric oxide; Octanoate (n-C8:0); L-Phenylalanine; Propionate (n-C3:0); L-Prolinylglycine; Putrescine; D-Ribose; Shikimate; Sulfite; Spermidine; Sucrose; L-Tryptophan; Thiosulfate; Uracil.

Boundary reactions, cytosol, both ways: Acetyl-cystine-bimane; Bimane.

Boundary reactions, extracellular space, leaves the system: Maltohexaose; Nicotinate; Nicotinamide.

Boundary reactions, cytosol, leaves the system: Phthiocerol dimycocerosate A (Mtb).

Boundary reactions, periplasm, leaves the system: Protoheme.